2-Methyl-3-hydroxybutyryl-CoA dehydrogenase (MHBD) deficiency
KEGG disease H00925
Also called: HSD10 mitochondrial disease
Category: Inherited metabolic disorder

2-Methyl-3-hydroxybutyryl-CoA dehydrogenase (MHBD) deficiency is a recently described X-linked inborn error in the metabolism of isoleucine. This disorder is characterized by normal early development followed by progressive loss of mental and motor skills.

## Genes
* HSD17B10 (hydroxysteroid 17-beta dehydrogenase 10)

## Pathways
* Valine, leucine and isoleucine degradation (hsa00280)

## Networks
* Valine, leucine and isoleucine degradation (nt06024)

## Classification
* Human diseases in ICD-11 classification > 05 Endocrine, nutritional or metabolic diseases > Metabolic disorders > Inborn errors of metabolism > 5C52  Inborn errors of lipid metabolism
* Pathway-based classification of diseases > Amino acid metabolism > nt06024  Valine, leucine and isoleucine degradation

## Comment
* Syndromic X-linked mental retardation (H00658) is also caused by mutation in the HSD17B10 gene. See also H00658.

## Cross-references
* ICD-11: 5C52.01
* MeSH: C564560
* OMIM: 300438

## References
* Perez-Cerda C et al. 2-Methyl-3-hydroxybutyryl-CoA dehydrogenase (MHBD) deficiency: an X-linked inborn error of isoleucine metabolism that may mimic a mitochondrial disease. Pediatr Res 58:488-91 (2005) doi:10.1203/01.pdr.0000176916.94328.cd
